Pathway figure: Activity of TSA/BEZ235 combination on breast cancer cells
Paper: Histone Deacetylase Inhibitors as Multitarget-Directed Epi-Drugs in Blocking PI3K Oncogenic Signaling: A Polypharmacology Approach. Kasturi Ranganna, et al. Int J Mol Sci. 2020 Nov;21(21):8198. PMC7662987, F3

Caption: Schematic illustration of activity of TSA/BEZ235 combination on breast cancer cells. Combination treatment of TSA/BEZ235 results in synergistic suppression of breast cancer cells []. Through reduced activation of PI3K/Akt/mTOR and their downstream targets, TSA/BEZ235 drug combination accounts for inhibition of cell proliferation and apoptosis. The anti-breast cancer effect of drug combination is through both the mitochondrial and the death receptor pathway. TSA/BEZ235 combination also causes autophagy. (blunt end lines indicate inhibition, upward arrows indicate upregulation and downward arrows indicate downregulation of proteins).
